Dalteparin
Homo sapiens, Comparative Toxicogenomics Database, MeSH D017985

Dalteparin deficiency results in increased expression of protein:
- F2 (PMID 11869846)

Dalteparin results in decreased expression of protein:
- F2 (PMID 11869846)

Interactions in context:
- Dalteparin deficiency results in increased expression of [SERPINC1 protein binds to F2 protein] (PMID 11869846)

Effects on cell and tissue processes:
- Dalteparin affects cell population proliferation, in Pancreas, Cell Line, Tumor (PMID 19719950)
- Dalteparin inhibits the reaction [VEGFC protein results in increased cell population proliferation], in Endothelial Cells, Cells, Cultured (PMID 19719950)
